Organism: Bacillus subtilis 168
Source: CoryneRegNet 7

Targets (2):
Operon starting at BSU_37320
  - fnr (BSU_37310), transcriptional regulator of anaerobic metabolism (FNR/CAP family): experimental (DBTBS), PMID 16885456
Operon starting at BSU_03320
  - nasD (BSU_03300), assimilatory nitrite reductase subunit: experimental (DBTBS), PMID 16885456

Regulon: nsrR regulon
Regulator gene: BSU_09380, NO-dependent activator of the ResDE regulon (Fe-S NO binding site)
